Agomelatine (INN)
KEGG drug D02578
Also called: Valdoxan (TN)

Properties
- Formula: C15H17NO2
- Exact mass: 243.1259
- Mol weight: 243.301

Efficacy
- Antidepressant, Serotonin receptor antagonist, Melatonin receptor agonist

Targets
- HTR2C
- MTNR1

Pathways of the targets
- Neuroactive ligand-receptor interaction (hsa04080)
- Circadian entrainment (hsa04713)
- Serotonergic synapse (hsa04726)

Interactions
- Drug interaction

Classification
- Anatomical Therapeutic Chemical (ATC) classification > N NERVOUS SYSTEM > N06 PSYCHOANALEPTICS > N06A ANTIDEPRESSANTS > N06AX Other antidepressants > N06AX22 Agomelatine
- Target-based classification of drugs > G Protein-coupled receptors > Rhodopsin family > Serotonin > HTR2C
- Target-based classification of drugs > G Protein-coupled receptors > Rhodopsin family > Melatonin > MTNR1
- New drug approvals in Europe [br08329.html] > European public assessment reports (EPAR) authorised medicine

Comment
- ATC code: N06AX22

Cross-references
- CAS: 138112-76-2
- PubChem: 17396749
- PDB-CCD: AWY[PDBj]
- LigandBox: D02578
